Pathway figure: Complex transcription network regulating CCR5 gene expression
Paper: Mechanisms of transcriptional regulation of CCR5, which is the co-receptor for R5-tropic HIV and is also involved in other disease processes. Lingyun Wang, et al. Biochem J. 2026 Feb;54(Pt 1). PMC12905492, F3
Automatic matches of the figure's words to Homo sapiens gene names (unchecked): IL6, CREB1, TNF, FOXP3, STAT1, STAT3, SP1, CCR5

Caption: Solid lines are confirmed pathways; dashed lines indicate potential regulatory pathways. Grey color shows the genetic and epigenetic regulation, green are transcription factors, yellow are related signaling pathways, and light blue are substrates that activate related signaling pathways. Question marks in red indicate that the precise regulatory pathway is not known. Additional potential regulators of CCR5 gene expression may be found in the future (Others). MPAK/ERK, mitogen-activated protein kinase/extracellular signal-regulated kinase; PI3K/ATK, phosphoinositide 3-kinase/Ak strain transforming; TGF-β/SMAD, transforming growth factor-β/Suppressor of Mothers against Decapentaplegic; JAK, Janus kinase. SP1, specificty protein 1
